Reaction: 1,2-Diacyl-sn-glycerol(22:6(4Z,7Z,10Z,13Z,16Z,19Z)/20:5(5Z,8Z,11Z,14Z,17Z)) (MNXM1091585) + CDP-choline (MNXM1103046) = Phosphatidylcholine(22:6(4Z,7Z,10Z,13Z,16Z,19Z)/20:5(5Z,8Z,11Z,14Z,17Z)) (MNXM1093821) + CMP (MNXM1103302)
Not balanced or not checked.
Compounds:
- 1,2-Diacyl-sn-glycerol(22:6(4Z,7Z,10Z,13Z,16Z,19Z)/20:5(5Z,8Z,11Z,14Z,17Z)) (MNXM1091585; biggM:12dgr226n3205n3)
- CDP-choline (MNXM1103046; chebi:58779), C14H25N4O11P2, charge -1, SMILES C[N+](C)(C)CCOP(=O)([O-])OP(=O)([O-])OC[C@H]1O[C@@H](N2C=CC(N)=NC2=O)[C@H](O)[C@@H]1O
- Phosphatidylcholine(22:6(4Z,7Z,10Z,13Z,16Z,19Z)/20:5(5Z,8Z,11Z,14Z,17Z)) (MNXM1093821; biggM:pc226n3205n3)
- CMP (MNXM1103302; chebi:60377), C9H12N3O8P, charge -2, SMILES NC1=NC(=O)N([C@@H]2O[C@H](COP(=O)([O-])[O-])[C@@H](O)[C@H]2O)C=C1

The same reaction in each source database:
- BiGG: CMP C9H12N3O8P + H+ + Phosphatidylcholine(22:6(4Z,7Z,10Z,13Z,16Z,19Z)/20:5(5Z,8Z,11Z,14Z,17Z)) = CDPcholine C14H25N4O11P2 + 1,2-Diacyl-sn-glycerol(22:6(4Z,7Z,10Z,13Z,16Z,19Z)/20:5(5Z,8Z,11Z,14Z,17Z))

Names: CDP-choline: diacylglycerol choline phosphotransferase (22:6(4Z,7Z,10Z,13Z,16Z,19Z)/20:5(5Z,8Z,11Z,14Z,17Z))

Source identifiers: BiGG CHOPT_DHA_EPA_c
MetaNetX MNXR155238
